rRNA_transcription
Type: phenotype
Organism: Homo sapiens
Identifier: SIGNOR-PH145

Curated causal relations that act on it:
PIN4 (Peptidyl-prolyl cis-trans isomerase NIMA-interacting 4) up-regulates rRNA_transcription (phenotype) (indirect).
  Evidence (PMID 12860119; Homo sapiens, HeLa cell): Par14 is a pre-rRNA processing factor involved in mammalian ribosome biogenesis, Par14 deficiency slowed cell growth (Fig. 3A) and reduced the production of 18 and 28 S rRNAs

RNA Polymerase I (complex: POLR1C, POLR1G, POLR1A, POLR1D, POLR1D, POLR2E, POLR2H, POLR2K, POLR2F, POLR2L, POLR1F, POLR1E, POLR1B, POLR1H) up-regulates rRNA_transcription (phenotype) (indirect).
  Evidence (PMID 22260999): In eukaryotic cells, the RNA polymerase Pol I synthesizes the rRNA precursor, Pol II transcribes mRNAs and small non-coding RNAs (such as small nuclear RNAs), and Pol III produces tRNAs and other small RNAs. Pol I, II and II contain 14, 12 and 17 polypeptide subunits, respectively (Table 1).

UBTF (Nucleolar transcription factor 1) increases the expression of rRNA_transcription (phenotype) by transcriptional regulation.
  Evidence (PMID 7877691; Homo sapiens, U-937 cell): Rb specifically inhibits the activity of the RNA polymerase I transcription factor UBF (upstream binding factor) in vitro.  These results indicate that there is an additional mechanism by which Rb suppresses cell growth, namely that Rb directly represses transcription of the rRNA genes.

MACROH2A1 (Core histone macro-H2A.1) down-regulates rRNA_transcription (phenotype) (indirect).
  Evidence (PMID 16428466): These data unambiguously identify mH2A as a strong transcriptional repressor and show that the repressive effect of mH2A is realized on at least two different transcription activation chromatin-dependent pathways: histone acetylation and nucleosome remodeling.